# GBAF (SWI/SNF) ATP-dependent chromatin remodeling complex, ACTL6A-BICRA-SMARCA4 variant
Organism: Mus musculus
Complex Portal accession: CPX-4221
Also called: GBAF complex; non-canonical SWI/SNF complex; non-canonical BAF complex; mammalian SWI/SNF complex; GBAF ATP-dependent chromatin remodeling complex; SWI/SNF ATP-dependent chromatin remodelling complex; GBAF chromatin remodeling complex; SWI/SNF complex; SWItch/Sucrose Non-Fermentable complex; BAF complex; BRG1-associated factors complex; mSWI/SNF complex; GLTSCR1-containing chromatin remodeling complex; ncBAF complex; non-canonical BRD9-containing BAF chromatin remodeling complex

An ATP-dependent chromatin remodeling complex that is predominately recruited to Ctcf (Q61164), Klf4 (Q60793) and Sp5-dependent targets sites, promoters and enhancers, depending on cell type. Targeted to chromatin, especially to H3K27ac, H3K4me1 and H3K4me3 markers, via by the bromo domain of its BRD9 subunit. Recruitment may be aided by Brd4 (Q9ESU6), especially in embryonic stem cells (ESC). Acts predominantly as a transcriptional activator that regulates tissue development, cell differentiation and cell proliferation and maintains naive pluripotency in ESC.

Properties: The SWI/SNF complexes have been reported as consisting of 8 to 14 subunits. It is likely that the two ATPases, Smarca4/Brg1 and Smarca2/Brm, do not co-occur in the same complex. It is unclear if the 3 Bcl7 protein occur in the same complex or form further variants. May contain 2 instances of subunit Smarcc1. Closely related to Bicral (Gltscr1l) variant (CPX-4222). Distinguished from the canonical SWI/SNF complexes by the inclusion of Bcl7a/b/c, Bicra, Brd9 and Ss18 and lack of canonical core subunits Arid1a/b (A2BH40/E9Q4N7), Dpf2 (Q61103), Smarcb1 (Q9Z0H3), or Smarce1 (O54941).

Gene Ontology: GBAF complex (GO:0140288); chromatin remodeling (GO:0006338); ATPase activity (GO:0016887); chromatin (GO:0000785); ATP binding (GO:0005524); negative regulation of cell differentiation (GO:0045596); regulation of transcription from RNA polymerase II promoter (GO:0006357); positive regulation of stem cell population maintenance (GO:1902459); positive regulation of cell population proliferation (GO:0008284); ATPase-dependent chromatin remodeler activity (GO:0140658)

Components:
1. Bicra (BRD4-interacting chromatin-remodeling complex-associated protein, UniProt F8VPZ9)
2. Bcl7c (B-cell CLL/lymphoma 7 protein family member C, UniProt O08664)
3. Actb (Actin, cytoplasmic 1, UniProt P60710)
4. Smarcc1 (SWI/SNF complex subunit SMARCC1, UniProt P97496)
5. Smarca4 (SWI/SNF-related matrix-associated actin-dependent regulator of chromatin subfamily A member 4, UniProt Q3TKT4)
6. Brd9 (Bromodomain-containing protein 9, UniProt Q3UQU0)
7. Smarcd1 (SWI/SNF-related matrix-associated actin-dependent regulator of chromatin subfamily D member 1, UniProt Q61466)
8. Ss18 (Protein SSXT, UniProt Q62280)
9. Bcl7b (B-cell CLL/lymphoma 7 protein family member B, UniProt Q921K9)
10. Bcl7a (B-cell CLL/lymphoma 7 protein family member A, UniProt Q9CXE2)
11. Actl6a (Actin-like protein 6A, UniProt Q9Z2N8)

EC: 3.6.4
Evidence: biological system reconstruction evidence based on inference from background scientific knowledge used in manual assertion (ECO:0005547)
References: PMID 11790558, PMID 23644491, PMID 9843504, PMID 28408647, PMID 30397315, PMID 12620226, PMID 29374058, PMID 30510198, PMID PPR59167